Published model iSyn669: Exchange and demand reactions
Organism: an organism that the file does not name
26 reactions.

Boundary reactions, cell, enters the system: Lipoate; photonII; photonI; CO2; H2CO3; Fe2+; O2; K+; chloride.

Boundary reactions, cell, leaves the system: BM; CO2; phosphate O4P; O2; H2; RNAn1; DNAn1; a glycogen_n1; glycolaldehyde.

Boundary reactions, cell, both ways: H2O; H+; sulfate O4s; Mg2+; Zn2+; CO; H2O2; an [acyl-carrier protein].